Functional roles, each with the reactions it catalyses.

Flavohemoprotein (Hemoglobin-like protein) (Flavohemoglobin) (Nitric oxide dioxygenase) (EC 1.14.12.17)
  rxn03990: NADH + 2 O2 + 2 NO => NAD + H+ + 2 Nitrate
  rxn03991: NADPH + 2 O2 + 2 NO => NADP + H+ + 2 Nitrate

The SEED subsystem above is Bacterial hemoglobins.
Class: Stress Response